Relationships among paralytic shellfish toxin (PST) production, protein translation and chlorophyll biosynthesis
iTRAQ-Based Quantitative Proteomic Analysis of a Toxigenic Dinoflagellate Alexandrium catenella at Different Stages of Toxin Biosynthesis during the Cell Cycle. Shu-Fei Zhang, et al. Mar Drugs. 2018 Dec;16(12):491. PMC6315610, F5

Relationships among paralytic shellfish toxin (PST) production, protein translation and chlorophyll biosynthesis. Dark circles represent the proteins identified in this study. The dashed box on top shows the putative PST biosynthesis pathway in dinoflagellates (modified from previous reports [,,]), and the dashed box on the bottom summarizes the route of chlorophyll biosynthesis (modified from previous reports [,]). The abbreviations are: TCA: tricarboxylic acid cycle; gltX: glutamyl-tRNA synthetase; chlI: magnesium chelatase subunit I; por: protochlorophyllide reductase; hemL: oxygen-dependent protoporphyrinogen oxidase; argJ: glutamate N-acetyltransferase/amino acid N-acetyltransferase; GLT1: glutamate synthase (NADH).
